Transport systems of one family in the Transporter Classification Database (Auxiliary transport proteins).

Protein: GLTP (Q9NZD2) - Glycolipid transfer protein - Homo sapiens (Human)

Protein: Q75DT7

Protein: ACD11 (O64587) - Accelerated cell death 11 - Arabidopsis thaliana (Mouse-ear cress)

Together, these records describe Family 8.A.263 (TC 8.A.263).